FURIN (furin (paired basic amino acid cleaving enzyme))
Signalling relations curated in SPIKE. Organism: Homo sapiens.

Upstream: HIF1A/ARNT regulates (effect not stated) FURIN by transcription regulation [McMahon 2005, PMID 15611046]
Downstream: FURIN inhibits (-) NOTCH1 by proteolytic processing [Logeat 1998, PMID 9653148]
Interacts with: AP2M1 (IP) [PMID 16713569]; DDX21 (IP) [PMID 17353931]; TGOLN2 [PMID 16977309]